Mechanisms of the regulatory network and function of miR-517a in OS in melanoma
Silencing of microRNA-517a induces oxidative stress injury in melanoma cells via inactivation of the JNK signaling pathway by upregulating CDKN1C. Chao Yang, et al. Cancer Cell Int. 2020;20:32. PMC6990552, Fig. 6

The mechanisms of the regulatory network and function of miR-517a in OS in melanoma. miR-517a was highly expressed, while CDKN1C was downregulated. H2O2 could inhibit the miR-517a expression and the JNK/p38 signaling pathway to affect the levels of apoptosis-related factors and OS-related factors, ROS and MDA

Candidate Homo sapiens genes, from OCR of the figure and alias matching: CDKN1C, MAPK14, MAPK11, MAPK13, MAPK12, MAPK8, MAPK9, MAPK10, BAX, MAPK3, MAPK1, BCL2, SOD2, SOD1, SOD3
